MNXR111526: R07943

Reaction: 1-methyl-7H-xanthine = 1,7-dimethylxanthine
Not balanced or not checked.
Compounds:
- 1-methyl-7H-xanthine (MNXM1106901; chebi:68444), C6H6N4O2, charge 0, SMILES CN1C(=O)NC2=C(NC=N2)C1=O
- 1,7-dimethylxanthine (MNXM758; chebi:25858), C7H8N4O2, charge 0, SMILES CN1C=NC2=C1C(=O)N(C)C(=O)N2
EC numbers: 1.14.14.1 (unspecific monooxygenase)

The same reaction in each source database:
- KEGG R07943: 1,7-Dimethylxanthine <=> 1-Methylxanthine
- ModelSEED rxn07733 (R07943): Paraxanthine = 1-Methylxanthine
